Involvement of c-myb and E2F1 in the expression and amplification of MYCN
MYCN is amplified during S phase, and c-myb is involved in controlling MYCN expression and amplification in MYCN-amplified neuroblastoma cell lines. Nevim Aygun, et al. Mol Med Rep. 2019 Jan;19(1):345-361. PMC6297758, F7

Involvement of c-myb and E2F1 in the expression and amplification of MYCN. (A) Model mechanism indicates the possible contribution of c-myb and E2F1 genes in the apoptotic elimination of MYCN-amplified neuroblastoma (MNA NB) cells via the upregulation of MYCN expression. MYCN overexpression indirectly activates the E2F1-induced apoptosis signaling pathway, potentially by inhibiting miR-20a and miR-92a, which prevent upregulation of E2F genes. (B) Flow schema showing the alterations in MYCN gene copy number and expression of c-myb, E2F1 and potential target genes following treatment with c-myb RNAi in MYCN-amplified neuroblastoma cell lines. *Spearman's correlation coefficient, two-tailed (rs=1.0, P<0.01). miR, microRNA; RNAi, RNA interference. c-myb, transcriptional activator myb; MYCN, MYCN proto-oncogene bHLH transcription factor; E2F1, E2F transcription factor 1; p-73, tumor protein p73; p21, cyclin-dependent kinase inhibitor 1A; L3MBTL1, L3MBTL1 histone methyl-lysine binding protein; B-myb, MYB proto-oncogene like 2; hCdt1, chromatin licensing and DNA replication factor 1; Rb, RB transcriptional corepressor; GMNN, geminin.

Candidate Homo sapiens genes, from OCR of the figure and alias matching: MYCN, E2F1, L3MBTL1, GMNN
Candidate Mus musculus genes, from OCR of the figure and alias matching: Mycn, E2f1, L3mbtl1, Gmnn
